Enzyme: ribonuclease V
EC 3.1.27.8
Class: Hydrolases > Acting on ester bonds > Endoribonucleases producing 3'-phosphomonoesters
Also called: endoribonuclease V

[Reaction]
  Hydrolysis of poly(A), forming oligoribonucleotides and ultimately 3'-AMP

[Comment]
  Also hydrolyses poly(U).

[History]
  EC 3.1.27.8 created 1984

[References]
  Schroder HC et al. Isolation and characterization of the novel polyadenylate- and polyuridylate-degrading acid endoribonuclease V from calf thymus. J Biol Chem 255:5108-12 (1980) PMID:6246098
